Endosulfan
Cricetulus griseus, Comparative Toxicogenomics Database, MeSH D004726

Endosulfan results in increased activity of protein:
- ABCB1 (PMID 17490606)

Interactions in context:
- tetramethylrosamine inhibits the reaction [ABCB1 protein results in increased transport of Endosulfan] (PMID 17490606)
